limnothamide biosynthetic gene cluster from Limnothrix sp. CACIAM 69d (MIBiG BGC0002629)

Organism: Limnothrix sp. CACIAM 69d (NCBI taxon 1890733)
Biosynthetic class: ribosomal, RiPP
Locus: MKGP02000097.1, positions 11128-17958. Evidence linking the locus to the compound: Enzymatic assays
Annotation: completeness unknown, quality questionable.

Compounds
- limnothamide: C57H83N13O13, 1157.6233 Da; SMILES C/C(C)=C/CC/C(C)=C/CC1=NC=C(C[C@@H](C(N[C@@H](CCC(O)=O)C(N[C@@H](CCC(O)=O)C(N[C@@H]([C@H](CC)C)C(N2CCC[C@H]2C(N[C@H](C(N[C@@H](CC3=CC=C(O)C=C3)C(N4CCCC45)=O)=O)CCCNC(N)=N)=O)=O)=O)=O)=O)NC5=O)N1; structure evidence: NMR [doi:10.1038/s41929-022-00822-2]

Genes, in cluster order
- limE1 (BJG00_018440, RFP52073.1): nacyclamide/piricyclamide family prenylated cyclic peptide
- BJG00_018445 (RFP52074.1): transposase
- limF (BJG00_018450, RFP52075.1): LynF/TruF/PatF family peptide O-prenyltransferase
- limA (BJG00_018455, RFP52076.1): PatA/PatG family cyanobactin maturation protease. predicted role: biosynthetic; domains Peptidase_S8, cyanobactin_synth
- limB (BJG00_018460, RFP52077.1): cyanobactin biosynthesis system PatB/AcyB/McaB family protein
- limC (BJG00_018465, RFP52078.1): cyanobactin biosynthesis PatC/TenC/TruC family protein
- limG (BJG00_018470, RFP52079.1): PatA/PatG family cyanobactin maturation protease. predicted role: biosynthetic; domains Peptidase_S8, cyanobactin_synth

References: doi:10.26434/chemrxiv-2021-v70zf, doi:10.1038/s41929-022-00822-2